PTGES (Homo sapiens): relations recorded in Comparative Toxicogenomics Database
Pathway Commons computed the links between genes from records about chemicals. Many just mean that two genes share a chemical or a treatment in the cited papers.

PTGES catalyses a step that precedes the step catalysed by ABCC4 [PMID 17369862, 19428335, 20042640, 22155354, 27659809]; APP [PMID 17369862, 19428335, 20042640, 28721267]; CGA [PMID 17369862, 19428335, 20042640, 21251947, 25016925]; CYP4A11 [PMID 17369862, 19428335, 20042640, 23747687]; EGFR [PMID 16213893, 17369862, 19428335, 20042640]; F2 [PMID 17369862, 19428335, 20042640, 26385185]; IL1B [PMID 11882577, 12681956, 15180920, 17369862, 17605605, 19428335 and 4 more]; IL4 [PMID 17369862, 19428335, 19767084, 20042640, 23688403]; PLA2G4A [PMID 17369862, 19428335, 20042640, 20850495]; PTGS2 [PMID 17369862, 18187276, 19428335, 20042640, 20850495, 21913898]; TNF [PMID 16784723, 17192516, 17369862, 18549505, 19428335, 20042640 and 2 more].
PTGES changes the state of ATF1 [PMID 12164941, 17369862, 19428335, 20042640]; ATF3 [PMID 17369862, 19428335, 20042640, 30409902]; BAX [PMID 17369862, 19428335, 20042640]; CASP3 [PMID 17369862, 19428335, 20042640, 25094029]; CASP9 [PMID 17369862, 19428335, 20042640, 25094029]; CCL2 [PMID 17369862, 19428335, 20042640, 21913898]; CCL3 [PMID 17369862, 19428335, 20042640, 21913898]; CCL4 [PMID 17369862, 19428335, 20042640, 21913898]; CREB1 [PMID 12164941, 17369862, 19428335, 20042640]; CXCL10 [PMID 17369862, 19428335, 20042640, 21913898]; CXCL8 [PMID 17369862, 17709599, 18832182, 19428335, 20042640, 21533553 and 1 more]; CYP19A1 [PMID 17369862, 19001523, 19428335, 20042640, 20351196, 30409902]; DDIT3 [PMID 17369862, 17709599, 19428335, 20042640]; EP300 [PMID 17369862, 19428335, 20042640, 30409902]; ESRRA [PMID 17369862, 19428335, 20042640, 20351196]; HIF1A [PMID 17369862, 19428335, 20042640, 30409902]; HPGD [PMID 17369862, 19428335, 20042640, 25526675]; IL12A [PMID 11369638, 17369862, 19428335, 20042640]; IL12B [PMID 11369638, 17369862, 19428335, 20042640]; IL13 [PMID 15788148, 17369862, 19428335, 20042640]; IL4 [PMID 15788148, 17369862, 19428335, 20042640]; IL5 [PMID 15788148, 17369862, 19428335, 20042640]; IL6 [PMID 15379866, 17369862, 19428335, 20042640, 20388727, 21533553 and 1 more]; MMP9 [PMID 17369862, 19428335, 19880272, 20042640]; NR2F2 [PMID 17369862, 19001523, 19428335, 20042640].
PTGES changes the state of NR5A1 [PMID 17369862, 19001523, 19428335, 20042640]; PARP1 [PMID 17369862, 19289254, 19428335, 20042640]; PTGDR [PMID 9579725, 17369862, 19428335, 20042640, 27636113]; PTGER1 [PMID 17369862, 19428335, 20042640, 20335389]; PTGER2 [PMID 17369862, 19428335, 20042640, 27636113, 30102254]; PTGER3 [PMID 17242161, 17369862, 19428335, 20042640, 30102254]; PTGS2 [PMID 12164941, 17369862, 19428335, 20042640]; PTK2 [PMID 12837940, 16396944, 17369862, 19428335, 20042640]; SIRT1 [PMID 17369862, 19428335, 20042640, 30409902]; STAR [PMID 17369862, 19001523, 19428335, 20042640]; TNF [PMID 15379866, 17369862, 19428335, 20042640, 20388727, 21803157 and 2 more]; TP53 [PMID 17369862, 18446786, 19428335, 20042640]; VEGFA [PMID 17369862, 18832182, 19428335, 20042640]; WT1 [PMID 17369862, 19001523, 19428335, 20042640].
PTGES controls expression of HIF1A [PMID 20042640].
PTGES controls production of prostaglandin E2 [PMID 10922363, 12835322, 17369862, 18682561, 19428335, 20042640].
PTGES has its expression controlled by ESR2 [PMID 19059307]; HMOX1 [PMID 21954917]; IL1B [PMID 17605605]; TGFB1 [PMID 30165855]; TNF; TP53 [PMID 16391388].
PTGES is affected by (24S)-24-hydroxycholesterol [PMID 24802026]; 17beta-estradiol [PMID 19619570, 26865669, 30165855, 31614463]; 2,2',5,5'-tetrachlorobiphenyl [PMID 36804509]; 2,3,7,8-tetrachlorodibenzodioxine [PMID 15328365, 19619570, 19770486, 21496263, 22430074, 25015655 and 4 more]; 27-Hydroxycholesterol [PMID 24802026]; 7alpha-hydroxycholesterol [PMID 24802026]; Arsenic Trioxide [PMID 18922899]; Bisphenol B [PMID 34186270]; Chitosamine [PMID 17605605, 22089456]; Enterolactone [PMID 19167446]; Glucosamine [PMID 17605605, 22089456]; Lactic Acid [PMID 30851411]; N(alpha)-methyl-L-tryptophan [PMID 31054353]; Resveratrol [PMID 19167446, 25888808]; Selenium [PMID 19244175]; Vitamin E [PMID 19244175]; [6]-Shogaol [PMID 27645308]; acetylsalicylic acid [PMID 19880272]; afimoxifene [PMID 21233418]; all-trans-retinoic acid [PMID 16604517, 16788091, 23830798, 33167477]; aristolochic acid A [PMID 33212167, 36863539]; benzo[a]pyrene diol epoxide I [PMID 20382639]; bifenthrin [PMID 29775722, 29793499, 30102949, 32061760]; bis(2-chloroethyl) sulfide [PMID 25102026]; bis(2-ethylhexyl) phthalate [PMID 31163220].
PTGES is affected by bisphenol A [PMID 25181051, 27685785, 30951980]; bisphenol F [PMID 34186270]; bleomycin A5 [PMID 21040473]; butan-1-ol [PMID 29432896]; butanal [PMID 26079696]; chondroitin sulfate [PMID 17605605]; ciglitazone [PMID 21681689]; cisplatin [PMID 20844471, 21681689, 27392435]; clomiphene [PMID 26865669]; coumestrol [PMID 19167446]; crocidolite asbestos [PMID 29523930]; curcumin [PMID 27645308]; dexamethasone [PMID 25314295]; diethylstilbestrol [PMID 26865669]; dioxygen [PMID 20042640]; doxorubicin [PMID 29803840]; entinostat [PMID 27188386]; estrogen [PMID 21233418]; ethanol [PMID 29432896]; fulvestrant [PMID 26865669]; garcinol [PMID 27481098]; genistein [PMID 26865669]; gingerol [PMID 27645308]; hexestrol [PMID 26865669]; irinotecan [PMID 15956246].
PTGES is affected by isobutanol [PMID 29432896]; levonorgestrel [PMID 19074003]; lipopolysaccharide [PMID 17038636, 17927823, 25451575, 29793499]; lupeol [PMID 27235710]; mancozeb [PMID 27235710]; mestranol [PMID 26865669]; mono(2-ethylhexyl) phthalate [PMID 34942354, 36695872]; nickel atom [PMID 12540486, 23195993, 25583101, 27452194]; niclosamide [PMID 36318118]; o-anisidine [PMID 28089782]; phorbol 13-acetate 12-myristate [PMID 18922899]; pirinixic acid [PMID 19686721]; progesterone [PMID 18692832, 22583354]; quercetin [PMID 24802026]; raloxifene hydrochloride [PMID 19059307, 26865669]; silicon dioxide [PMID 25895662]; simvastatin [PMID 17038636]; sodium aurothiomalate [PMID 25314295]; tamoxifen [PMID 19059307]; temozolomide [PMID 31758290]; tert-butyl hydroperoxide [PMID 15336504]; testosterone undecanoate [PMID 19074003]; triclosan [PMID 15642051]; valproic acid [PMID 25979313, 29154799].